MNXR165479: L-proline--[L-prolyl-carrier protein] ligase

Reaction: holo-[peptidyl-carrier protein] (MNXM1090317) + L-proline (MNXM114) + ATP (MNXM3) = L-prolyl-[peptidyl-carrier protein] (MNXM1090834) + diphosphate (MNXM11) + AMP (MNXM728294)
Not balanced or not checked.
EC numbers: 6.2.1.53 (L-proline--[L-prolyl-carrier protein] ligase)

The same reaction in each source database:
- Rhea 11656: holo-[peptidyl-carrier protein] + L-proline + ATP = L-prolyl-[peptidyl-carrier protein] + AMP + diphosphate
